Reaction: 2 D-Dopaquinone (MNXM164709) + 2 H2O (WATER) = 2 D-dopa (MNXM48427) + O2 (MNXM735438)
Not balanced or not checked.
Compounds:
- D-Dopaquinone (MNXM164709; sabiorkM:22726)
- H2O (WATER; mnx:WATER), H2O, charge 0, SMILES [H]O[H]
- D-dopa (MNXM48427; chebi:149689), C9H11NO4, charge 0, SMILES [NH3+][C@H](CC1=CC=C(O)C(O)=C1)C(=O)[O-]
- O2 (MNXM735438; chebi:15379), O2, charge 0, SMILES O=O

The same reaction in each source database:
- SABIO-RK: O2 + 2 D-Dopa = 2 H2O + 2 D-Dopaquinone

Names: tyrosinase
EC numbers: 1.14.18.1 (tyrosinase)
Source identifiers: SABIO-RK 7343
MetaNetX MNXR133387
